MNXR117276: dTDP-4-oxo-2,6-dideoxy-D-glucose 5-epimerase

Reaction: 2 H(+) (MNXM1) + dTDP-4-dehydro-2,6-dideoxy-alpha-D-glucose (MNXM5728) = dTDP-4-dehydro-2,6-dideoxy-beta-L-glucose (MNXM51647)
Mass and charge balanced.
EC numbers: 5.1.3; 5.1.3.-

The same reaction in each source database:
- MetaCyc RXN-11993: dTDP-4-dehydro-2,6-dideoxy-alpha-D-threo-hexopyranose => dTDP-4-dehydro-2,6-dideoxy-alpha-L-glucose
- ModelSEED rxn03816 (dTDP-4-oxo-2,6-dideoxy-D-glucose 5-epimerase; R05527): dTDP-4-oxo-2,6-dideoxy-alpha-D-glucose = dTDP-4-oxo-2,6-dideoxy-L-glucose
- ModelSEED rxn14314 (dTDP-4-oxo-2,6-dideoxy-D-glucose 5-epimerase): dTDP-4-oxo-2,6-dideoxy-D-glucose = dTDP-4-oxo-2,6-dideoxy-L-glucose
- ModelSEED rxn46733: dTDP-4-oxo-2,6-dideoxy-alpha-D-glucose = dTDP-4-dehydro-2,6-dideoxy-alpha-L-glucose
